Organism: Homo sapiens
Category: Metabolite Pathway / Drug Action

Description:
Oxytocin is a recombinant hormone used to induce or strengthen uterine contractions in pregnant women to aid in labor and delivery or to control postpartum bleeding. Administration of exogenous oxytocin is indicated in the antepartum period to initiate or improve uterine contractions for vaginal delivery in situations where there is fetal or maternal concern. Oxytocin is produced in the hypothalamus and is secreted from the paraventricular nucleus to the posterior pituitary where it is stored. It is then released in pulses during childbirth to induce uterine contractions. The concentration of oxytocin receptors on the myometrium increases significantly during pregnancy and reaches a peak in early labor. Activation of the oxytocin receptor on the myometrial cell leading to activation of the Gq signaling cascade. Gq signaling cascade activates phospholipase C which produces inositol 1,4,5-trisphosphate (IP3) and diacylglycerol (DAG) from phosphatidylinositol 4,5-bisphosphate. IP3 activates IP3 receptor on the sarcoplasmic reticulum, leading to calcium moving from the sarcoplasmic reticulum to the cytosol, increasing cytosolic calcium concentration. Calcium also enters the cell through the L-type calcium channel on the cell membrane, which is activated downstream after activation of the oxytocin receptor. Calcium binds to calmodulin activating myosin light chain kinase, leading to phosphorylation of myosin light chain. Phosphorylated myosin light chain binds to actin to form an actinomyosin complex which causes smooth muscle contraction. DAG activates protein kinase C (PKC). PKC activates mitogen-activated protein kinase (MAPK), which activates phospholipase A2, leading to prostaglandin synthesis. Prostaglandins like prostaglandin E2 stimulates uterine muscle contraction. PKC may also promote muscle contraction by phosphorylating CPI-17, the regulatory subunit of myosin light chain phosphatase. Additionally, the transforming protein rhoA is activated with activation of the oxytocin receptor. Transforming protein rhoA activates rho-associated protein kinase. Rho-associated protein kinase also phosphorylates CPI-17. Phosphorylation of myosin light chain phosphatase inactivates it, preventing this enzyme from converting myosin-LC-P to myosin-LC. Myosin-LC causes smooth muscle relaxation. Therefore, by inhibiting myosin light chain phosphatase, the concentration of myosin-LC-P increases and the concentration of myosin-LC decreases, further promoting uterine muscle contraction.

Proteins:
Oxytocin receptor (OXTR, P30559); Inositol 1,4,5-trisphosphate receptor type 3 (ITPR3, Q14573); Myosin light chain kinase, smooth muscle (MYLK, Q15746); Mitogen-activated protein kinase 1 (MAPK1, P28482); Mitogen-activated protein kinase 3 (MAPK3, P27361); Cytosolic phospholipase A2 (PLA2G4A, P47712); Transforming protein RhoA (RHOA, P61586); Rho-associated protein kinase 1 (ROCK1, Q13464); Voltage-dependent P/Q-type calcium channel subunit alpha-1A (CACNA1A, O00555); Voltage-dependent L-type calcium channel subunit beta-1 (CACNB1, Q02641); Voltage-dependent calcium channel subunit alpha-2/delta-2 (CACNA2D2, Q9NY47); Myosin light chain 3 (MYL3, P08590); Calmodulin-1 (CALM1, P0DP23); Actin, cytoplasmic 1 (ACTB, P60709)

Compounds and other labels in the diagram:
Activation; Calcium; diacylglycerol; Inositol 1,4,5-trisphosphate; Magnesium; Manganese; Oxytocin; Phosphatidylinositol 4,5-bisphosphate; Prostaglandins; Protein

References:
PMID 29939625, PMID 12853086, PMID 1313946, PMID 7798245, PMID 19078957, PMID 22307269, PMID 8825633, PMID 11118617, PMID 10760467, PMID 9628581, PMID 8081734, PMID 8288584

Pathway: Oxytocin Action Pathway (SMP0124714)